Relations of Homo sapiens 9,10-DiHODE in HumanCyc, through Pathway Commons
The pairs below are inferred automatically from reactions and complexes. Any citations are for those, not for the pair itself.

9,10-DiHODE is produced from 9(10)-EpODE.